Protein: PHF2 (PHD finger protein 2)
Organism: Homo sapiens
Source: PhosphoSitePlus regulatory sites
Protein type: DEMETHYLASE; Demethylase; EC 1.14.11.-; Nucleolus
UniProt: O75151

Modified sites with a known effect (5):
- S655 phosphorylation: KALRPPTsPGVFGAL | process: carcinogenesis, inhibited; cell motility, inhibited | note: AMPKA2 induced PHF2-S655 phosphorylation suppresses cell migration, invasion, and metastasis. | PMID 36872368
- S757 phosphorylation: NARVKKEsGSSAAGI | function: molecular association, regulation | process: transcription, induced | protein binding: Mrf-2 (induced) | other binding: DNA (induced) | note: demethylation of Mrf-2 K336, complex is then targeted to promoters and removes repressive H3K9m2 | PMID 21532585
- S899 phosphorylation: RSKKRKGsDDAPYSP | function: molecular association, regulation | process: transcription, induced | protein binding: Mrf-2 (induced) | other binding: DNA (induced) | note: demethylation of Mrf-2 K336, complex is then targeted to promoters and removes repressive H3K9m2 | PMID 21532585
- S954 phosphorylation: QKSKKKKsAKRKLTP | function: molecular association, regulation | process: transcription, induced | protein binding: Mrf-2 (induced) | other binding: DNA (induced) | note: demethylation of Mrf-2 K336, complex is then targeted to promoters and removes repressive H3K9m2 | PMID 21532585
- S1056 phosphorylation: FLTQRRPsASSPNNN | function: molecular association, regulation | process: transcription, induced | protein binding: Mrf-2 (induced) | other binding: DNA (induced) | note: demethylation of Mrf-2 K336, complex is then targeted to promoters and removes repressive H3K9m2 | PMID 21532585
